Pathway figure: NADPH-dependent and -independent Disulfide Reductase Systems
Paper: NADPH-dependent and -independent Disulfide Reductase Systems. Colin G. Miller, et al. Free Radic Biol Med. 2018 Nov 1;127:248-261. PMC6165701, Fig. 4

Caption: A, acquisition of disulfide reducing power from extracellular Met. The redox-active S is designated in red font as S. In extracellular fluids, the reduced S is protected from oxidation as a thioether. The Met-cycle generates Hcy bearing this reduced S, and transsulfuration moves this reduced S to Cys; no other portion of Met is transferred to the Cys. The Cys can be used in de novo GSH biosynthesis, which puts the reduced S into a context that can be used for disulfide reduction reactions. The points of pathway inhibition by PPG and BSO are shown. Ancillary reactants and products are not shown. B, Roles of CBS and CSE in S-amino acid homeostasis and in H2S signaling. Row 1 shows the classical transsulfuraion reactions for shunting S from the Met-cycle into Cys. Row 2 shows the reactions that lead to H2S production for signaling. For the CBS reaction, Cys replaces Ser, so the reaction is Hcy + Cys → cystathionine + H2S. For the Cse reaction, cystine replaces cystathionine, so the reaction is cystine → thiocystine + pyruvate. In a subsequent step not shown, thiocystine can be reduced by TRP14, Trx1, or Grx to generate H2S + Cys.
